Compound: Cubebol
KEGG compound C20172

Properties
Formula: C15H26O
Exact mass: 222.1984
Mol weight: 222.37

Reactions
trans,trans-Farnesyl diphosphate + H2O <=> Cubebol + Diphosphate (R09891, EC 4.2.3.91)

Cross-references
CAS: 23445-02-5
PubChem: 163311915
KNApSAcK: C00021272
